Automatic matches of the figure's words to Homo sapiens gene names (unchecked): PIK3CD, PIK3CB, MAPK10, MAPK3, MAPK9, SMAD4, AKT1, AKT3, MAPK14, PIK3CA, PDK2, PDK4, MAPK1, MAPK12, MAPK8, JUN, PIK3CG, PIK3R4, AKT2, SMAD6, PDK1, TGFB1, SMAD5, PIK3R6, PIK3R5, SMAD3, PIK3R3, MAPK13, SMAD2, TNF, PDK3, MAPK11, SMAD9, SMAD7, SMAD1

Caption: A model of insulin/FoxO1, TGFβ1/Smad, and TNFα/cJun signaling pathway crosstalk in coordinated regulation of bile acid synthesis in the cholestatic liver injury, fibrogenesis, and regeneration.
Paper: TGFβ1, TNFα, and insulin signaling crosstalk in regulation of the rat cholesterol 7α-hydroxylase gene expression. Tiangang Li, et al. J Lipid Res. 2008 Sep;49(9):1981-1989. PMC2515524, Fig. 8
Pathway figure: Insulin/FoxO1, TGFB1/Smad, and TNFA/cJun signaling pathway crosstalk in coordinated regulation of bile acid synthesis in the cholestatic liver injury, fibrogenesis, and regeneration
